Biotin biosynthesis in Bacteroides helcogenes (strain ATCC 35417 / DSM 20613 / JCM 6297 / CCUG 15421 / P 36-108)

Class: Cofactor biosynthesis

Member: Malonyl-[acyl-carrier protein] O-methyltransferase, gene bioC (Bache_2091), UniProt E6SRF9, EC 2.1.1.197
  malonyl-[ACP] + S-adenosyl-L-methionine = malonyl-[ACP] methyl ester + S-adenosyl-L-homocysteine [RHEA:17105]
  Evidence for the pathway: by sequence model

Sub-pathway: 7,8-diaminononanoate from 8-amino-7-oxononanoate (SAM route)
Step 1 of 1: Biotin biosynthesis bifunctional protein BioAB, gene bioB (Bache_2094), UniProt E6SRG2, EC 2.8.1.6, 2.6.1.62
  (4R,5S)-dethiobiotin + (sulfur carrier)-SH + 2 reduced [2Fe-2S]-[ferredoxin] + 2 S-adenosyl-L-methionine = (sulfur carrier)-H + biotin + 2 5'-deoxyadenosine + 2 L-methionine + 2 oxidized [2Fe-2S]-[ferredoxin] [RHEA:22060]
  (8S)-8-amino-7-oxononanoate + S-adenosyl-L-methionine = S-adenosyl-4-methylsulfanyl-2-oxobutanoate + (7R,8S)-7,8-diammoniononanoate [RHEA:16861]
  Cofactors: [4Fe-4S] cluster, [2Fe-2S] cluster, pyridoxal 5'-phosphate

Sub-pathway: biotin from 7,8-diaminononanoate
Step 2 of 2: Biotin biosynthesis bifunctional protein BioAB, gene bioB (Bache_2094), UniProt E6SRG2, EC 2.8.1.6, 2.6.1.62
  (4R,5S)-dethiobiotin + (sulfur carrier)-SH + 2 reduced [2Fe-2S]-[ferredoxin] + 2 S-adenosyl-L-methionine = (sulfur carrier)-H + biotin + 2 5'-deoxyadenosine + 2 L-methionine + 2 oxidized [2Fe-2S]-[ferredoxin] [RHEA:22060]
  (8S)-8-amino-7-oxononanoate + S-adenosyl-L-methionine = S-adenosyl-4-methylsulfanyl-2-oxobutanoate + (7R,8S)-7,8-diammoniononanoate [RHEA:16861]
  Cofactors: [4Fe-4S] cluster, [2Fe-2S] cluster, pyridoxal 5'-phosphate
